SOSS complex subunit B
KEGG ortholog K28889
Symbol: NABP

## Genes in model organisms
Homo sapiens (human): NABP1, NABP2
Drosophila melanogaster (fruit fly): CG5181
Arabidopsis thaliana (thale cress): AT5G63690
Rattus norvegicus (rat): Nabp2, Nabp1
Oryza sativa japonica (Japanese rice): 107281480, 107281481, 107281696, 9270338
